Organism: Homo sapiens

Regulation collected from pathway and interaction resources:
- CALM1 (Calmodulin-1) activates [this gene product] [CellTalkDB, Fantom5, Guide2Pharma, HINT, Wang, iTALK; PMID 32196115, 156362, 22908850]
- CALM2 (Calmodulin-2) activates [this gene product] [CellTalkDB, Fantom5, Guide2Pharma, Wang, iTALK, scConnect; PMID 28461506, 156362]
- CALM3 (Calmodulin-3) activates [this gene product] [CellTalkDB, Fantom5, Guide2Pharma, Wang, iTALK; PMID 32196115, 156362]
- Signalling regulators without a cited paper, each activates [this gene product]: CALML3, CALML5, CALML6 [Wang]
- Signalling regulators without a cited paper, each acts on [this gene product]: MAPKAPK2 [iPTMnet]
- Signalling regulators without a cited paper, each inhibits [this gene product]: PAK1, PAK2, PAK3, PAK4, PAK5, PAK6 [Wang]
- AR (Androgen receptor) regulates transcription of [this gene product] [HTRIdb; PMID 20610535]

Intercellular roles and location: intracellular, receptor

Target: MYLK2
Identifier: Q9H1R3
Protein name: Myosin light chain kinase 2, skeletal/cardiac muscle